# NrdR regulon

Organism: Gloeobacter violaceus PCC 7421
Source: RegPrecise 3
Regulator type: Transcription factor
Regulation mode: repressor
Size: 1 genes in 1 operons
Method: comparative genomics reconstruction; positions are relative to the first gene's start codon

Regulated operons:
- nrdJ. Sites: GATCTACCCATGGTGT at -70 (score 3.6); CCACAGTCGGCAGTTG at -40 (score 4). Genes: nrdJ (gll3966): ribonucleotide reductase (Class II).

Biological process: Deoxyribonucleotide biosynthesis
Effector: Deoxyribonucleotides
Regulator family: NrdR
Regulator locus tag: gll0143
Regulog: NrdR - Cyanobacteria
